Organism: Mus musculus
Source: PhosphoSitePlus regulatory sites

Modified sites with a known effect (3):
- Y557 phosphorylation: VKYEEPEyDVPAFGF | function: molecular association, regulation | process: cell cycle regulation; cell motility, altered; cytoskeletal reorganization | protein binding: NCK1 (induced); NCK2 (induced); WASP (induced) | PMID 18515860; 19596797
- S566 phosphorylation: VPAFGFDsEPEMNEE | process: cell cycle regulation; cell motility, altered | PMID 18515860
- Y619 phosphorylation: ALEEETIyENEGFRP | process: cell cycle regulation; cell motility, altered | PMID 18515860

Protein: Sh3pxd2a (SH3 and PX domains 2A)
Protein type: Adaptor/scaffold
UniProt: O89032
